glycerol-3-phosphate to cytochrome bo oxidase electron transfer

Organism: Escherichia coli K-12 MG1655
Source: EcoCyc 27.1

Reactions in order:
1. an ubiquinone + sn-glycerol 3-phosphate [in] => an ubiquinol + glycerone phosphate [in] (EC 1.1.5.3; RXN0-5260; location: inner membrane (sensu Gram-negative Bacteria))
   enzyme: aerobic glycerol 3-phosphate dehydrogenase, encoded by glpD (b3426); cofactors: FAD; activated by small regulatory membrane protein AzuC; inhibited by glycerone phosphate (competitive), 3-phospho-D-glycerate (competitive), D-glyceraldehyde 3-phosphate (competitive), 2-phosphoglycolate (competitive), 2-phospho-D-glycerate (competitive), phosphoenolpyruvate (competitive); Km sn-glycerol 3-phosphate 11400 µM, sn-glycerol 3-phosphate 4300 µM; evidence: experimental, PMID 18296637, 4557172, 340460
2. 2 ubiquinol + 8 H+ [in] + oxygen [in] => 2 ubiquinone + 8 H+ [out] + 2 H2O [in] (EC 7.1.1.3; RXN-21817; location: inner membrane (sensu Gram-negative Bacteria))
   enzyme: ubiquinol oxidase (H+-transporting), encoded by cyoC (b0430) + cyoB (b0431) + cyoA (b0432) + cyoD (b0429); cofactors: heme b, heme o, Cu2+; activated by a phospholipid, a cardiolipin; inhibited by N,N-dimethylacetamide (noncompetitive), hydrogen sulfide, 2-n-heptyl-4-hydroxyquinoline-N-oxide, azide, aurachin C, Cd2+, Co2+, N,N-Dimethylformamide (noncompetitive), piericidin A, potassium cyanide, nitric oxide, hydroxylamine, carbon monoxide (competitive), Zn2+, formamide (noncompetitive); evidence: experimental, PMID 6365921, 2162836, 2544445, 6308657

Genes (5): glpD, cyoC, cyoB, cyoA, cyoD

Identifier: PWY0-1561
Pathway class: Aerobic Respiration; Electron Transfer
Evidence: experimental
References: PMID 340460, 4580569

Summary:
In the aerobic respiratory chain formed by glycerol-3-phosphate (G-3-P) dehydrogenase and cytochrome bo oxidase the transfer of electrons from glycerol-3-phosphate to oxygen is coupled to the generation of a proton motive force across the cytoplasmic membrane. Purified G-3-P dehydrogenase supports the active accumulation of proline into reconstituted membrane vesicles [PMID 340460]. The H+/e- ratio for GlpD is not known but it is not expected to operate as a proton pump [PMID 9230919]; cytochrome bo oxidase has a H+/e- ratio of 2 [PMID 2544445].
